Pathway figure: CAMP-independent PKAc activation by dissociation of an NFKB-IKB-PKAc complex in thrombin- and collagen- stimulated platelets
Paper: Thrombin and Collagen Induce a Feedback Inhibitory Signaling Pathway in Platelets Involving Dissociation of the Catalytic Subunit of Protein Kinase A from an NFκB-IκB Complex. Stepan Gambaryan, et al. J Biol Chem. 2010 Jun 11;285(24):18352-18363. PMC2881761, F8
Text mining of the figure suggests these Homo sapiens genes: PIK3CA, PRKCA, RELB, CHUK, PRKCZ, PIK3CG, GP6, NFKB2, IKBKB, PRKCI, AKT1, PIK3R4, PIK3R5, PIK3CB, PIK3CD, AKT2, IKBKG, NFKB1, REL, PIK3R6, VASP, PRKD3, PRKCB, PRKCD, PRKCG, PIK3R3, RELA, AKT3, PRKCE, PRKCH, PRKCQ

Caption: Proposed mechanism of cAMP-independent PKAc activation by dissociation of an NFκB-IκB-PKAc complex in thrombin- and collagen- stimulated platelets. In platelets, both collagen and thrombin activate the PI3K pathway that stimulates PKC and PKB which are involved in platelet activation. However, both pathways stimulate IKK and degradation of an NFκB-IκB-PKAc complex, setting free active PKAc that phosphorylates VASP and other substrates involved in platelet inhibitory pathways. Note that in order to simplify the illustration, it was necessary to limit it to the few pathways shown that were the focus of this study. Dotted lines indicate that intermediary agents which transmit thrombin/collagen effects on NFκB-IκB-PKA signaling require further elucidation.
